Caption: We have previously shown that VEGF increases intracellular calcium and vascular permeability through a store-independent calcium influx (; dashed line indicates that this pathway is known not to be the mechanism). In this set of experiments we determined whether inhibiting the action of PLC (1), DAG lipase (2), PKC (3) or MEK (4) would prevent the VEGF-mediated increase in vascular permeability. AA, arachidonic acid.
Paper: In vivo mechanisms of vascular endothelial growth factor-mediated increased hydraulic conductivity of Rana capillaries. T M Pocock, et al. J Physiol. 2001 Jul 15;534(Pt 2):479-488. PMC2278710, F1
Pathway figure: In vivo mechanisms of vascular endothelial growth factor-mediated increased hydraulic conductivity of Rana capillaries
